MNXR196000: di-trans,poly-cis-decaprenyl-diphosphate:isopentenyl-diphosphate undecaprenylcistransferase

Reaction: diphosphate (MNXM11) + di-trans,octa-cis-undecaprenyl diphosphate (MNXM1364683) = di-trans,poly-cis-decaprenyl diphosphate (MNXM1371343) + isopentenyl diphosphate (MNXM83)
Mass and charge balanced.
EC numbers: 2.5.1.-; 2.5.1.31 (ditrans,polycis-undecaprenyl-diphosphate synthase [(2E,6E)-farnesyl-diphosphate specific])

The same reaction in each source database:
- ModelSEED rxn05030 (di-trans,poly-cis-decaprenyl-diphosphate:isopentenyl-diphosphate undecaprenylcistransferase; Di-trans-poly-cis-decaprenylcistransferase; R07269; di-trans,poly-cis-decaprenyl-diphosphate:isopentenyl-diphosphate; undecaprenylcistransferase): Isopentenyldiphosphate + all trans Decaprenyl diphosphate = PPi + H+ + Bactoprenyl diphosphate
- ModelSEED rxn33674 (Di-trans-poly-cis-decaprenylcistransferase; di-trans,poly-cis-decaprenyl-diphosphate:isopentenyl-diphosphate; di-trans,poly-cis-decaprenyl-diphosphate:isopentenyl-diphosphate undecaprenylcistransferase; rxn1380_p; undecaprenylcistransferase): Isopentenyldiphosphate + all trans Decaprenyl diphosphate = PPi + H+ + Bactoprenyl diphosphate
